N-(butanoyl)-L-tryptophan(1-) + ATP = 2-propyl-4-[(1H-indol-3-yl)methyl]-4,5-dihydro-1,3-oxazol-5-one + AMP + diphosphate
Rhea reaction RHEA:88523

Left side:
- N-(butanoyl)-L-tryptophan(1-): CHEBI:747648; formula C15H17N2O3, charge -1
- ATP [ATP(4−)]: CHEBI:30616; formula C10H12N5O13P3, charge -4; SMILES Nc1ncnc2c1ncn2[C@@H]1O[C@H](COP(=O)([O-])OP(=O)([O-])OP(=O)([O-])[O-])[C@@H](O)[C@H]1O
Right side:
- 2-propyl-4-[(1H-indol-3-yl)methyl]-4,5-dihydro-1,3-oxazol-5-one [2-propyl‐4-[(1H‐indol-3-yl)methyl]‐4,5-dihydro‐1,3-oxazol‐5-one]: CHEBI:747701; formula C15H16N2O2, charge 0
- AMP [adenosine 5'-monophosphate(2−)]: CHEBI:456215; formula C10H12N5O7P, charge -2; SMILES Nc1ncnc2c1ncn2[C@@H]1O[C@H](COP(=O)([O-])[O-])[C@@H](O)[C@H]1O
- diphosphate [diphosphate(3−)]: CHEBI:33019; formula HO7P2, charge -3; SMILES O=P([O-])([O-])OP(=O)([O-])O
Status: approved, chemically balanced.
Specific form of: an N-(fatty acyl)-L-tryptophan + ATP = 2-alkyl-4-[(1H-indol-3-yl)methyl]-4,5-dihydro-1,3-oxazol-5-one + AMP + diphosphate (RHEA:88275)

Literature: PMID:41429352
